Relations of Homo sapiens SSR4 in Comparative Toxicogenomics Database, through Pathway Commons
This database curates links between chemicals and genes. Its gene-to-gene pairs are inferred by rule, often only because both genes are linked to the same chemical, so the cited papers may not show a direct effect.

SSR4 has its expression controlled by FGF2 [PMID 37664457].
SSR4 has its state changed by AQP7 [PMID 11972053, 32406909]; AQP9 [PMID 11972053, 19341753, 32406909]; AS3MT [PMID 28537708, 32406909]; CTSL [PMID 23968587, 32406909]; GSTO1 [PMID 16930657, 32406909]; PNP [PMID 12928150, 19248796, 32406909]; SLCO1B1 [PMID 16479312, 32406909].
SSR4 is affected by 2-amino-14,16-dimethyloctadecan-3-ol [PMID 32044396]; 4,4'-sulfonyldiphenol [PMID 34186270]; Aflatoxin B2 alpha [PMID 30157460]; L-methionine [PMID 17116298]; Vitamin E [PMID 19244175]; aflatoxin B1 [PMID 30157460]; all-trans-retinoic acid [PMID 33167477]; alpha phellandrene [PMID 25075043]; arsenite(3-) [PMID 32406909]; bisphenol A [PMID 30903817, 32145629, 33376534, 34186270]; bisphenol F [PMID 34186270]; chloropicrin [PMID 26352163]; cobalt dichloride [PMID 19376846]; cocaine [PMID 12629581]; cyclosporin A [PMID 20106945, 21632981, 25270620, 25562108, 27989131]; diuron [PMID 35967413]; homocysteine [PMID 17116298]; ivermectin [PMID 32959892]; potassium chromate [PMID 22714537]; temozolomide [PMID 31758290]; thapsigargin [PMID 22378314, 29453283]; tunicamycin [PMID 22378314, 29453283]; valproic acid [PMID 29154799].
SSR4 is in a complex with G3BP1.